Organism: Pseudomonas aeruginosa PAO1
Location: Cytoplasmic
General function: regulation of transcription, DNA-templated
Specific function: DNA binding, sequence-specific DNA binding transcription factor activity, sequence-specific DNA binding

Protein: probable transcriptional regulator (PA1850)